Type: small molecule
Organism: Homo sapiens

Curated causal relations that act on it:
1. CYP17A1 (Steroid 17-alpha-hydroxylase/17,20 lyase) up-regulates the quantity of [this small molecule] by chemical modification.
  Evidence (PMID 17192295; Homo sapiens, testis, zona fasciculata, zona reticulata): THE MICROSOMAL ENZYME P450c17 catalyzes two reactions: the 17α-hydroxylation of progesterone and pregnenolone and the subsequent cleavage of the C17–20 carbon bond to produce dehydroepiandrosterone (DHEA) and androstenedione. Whereas only 17α-hydroxylase activity is necessary for the production of corticosteroids, both activities of P450c17 are required to synthesize sex hormones.
2. HSD3B1 (3 beta-hydroxysteroid dehydrogenase/Delta 5-->4-isomerase type 1) up-regulates the quantity of [this small molecule] by chemical modification.
  Evidence (PMID 2139411; Homo sapiens, zona reticulata): The isolation, cloning, and expression of a cDNA insert complementary to mRNA encoding human 3 beta-hydroxysteroid dehydrogenase/delta 5----4isomerase is reported.  The expressed protein was similar in size to human placental microsomal 3 beta-hydroxysteroid dehydrogenase/delta 5----4isomerase, as detected by immunoblot analysis, and catalyzed the conversion of 17 alpha-hydroxypregnenolone to 17 alpha-hydroxyprogesterone, pregnenolone to progesterone, and dehydroepiandrosterone to androstenedione.
3. 17alpha-hydroxyprogesterone (small molecule) up-regulates the quantity of [this small molecule] as its precursor.
  Evidence (PMID 17192295; Homo sapiens, testis, zona fasciculata, zona reticulata): THE MICROSOMAL ENZYME P450c17 catalyzes two reactions: the 17α-hydroxylation of progesterone and pregnenolone and the subsequent cleavage of the C17–20 carbon bond to produce dehydroepiandrosterone (DHEA) and androstenedione. Whereas only 17α-hydroxylase activity is necessary for the production of corticosteroids, both activities of P450c17 are required to synthesize sex hormones.
4. dehydroepiandrosterone (chemical) up-regulates the quantity of [this small molecule] as its precursor.
  Evidence (PMID 2139411; Homo sapiens, zona reticulata): The isolation, cloning, and expression of a cDNA insert complementary to mRNA encoding human 3 beta-hydroxysteroid dehydrogenase/delta 5----4isomerase is reported.  The expressed protein was similar in size to human placental microsomal 3 beta-hydroxysteroid dehydrogenase/delta 5----4isomerase, as detected by immunoblot analysis, and catalyzed the conversion of 17 alpha-hydroxypregnenolone to 17 alpha-hydroxyprogesterone, pregnenolone to progesterone, and dehydroepiandrosterone to androstenedione.
5. CYP19A1 (Aromatase) down-regulates the quantity of [this small molecule] by chemical modification.
  Evidence (PMID 27702664; Homo sapiens, ovary): The cytochrome P450 aromatase is involved in the last step of sex hormones biosynthesis by converting androgens into estrogens.  Human aromatase (CYP19A1) is a membrane-bound class II cytochrome P450 that converts androgens into estrogens [1], [2], [3], [4]. Specifically, the enzyme is involved sex hormones biosynthesis where it is responsible for the conversion of androstenedione, testosterone and 16alpha-hydroxytestosterone into estrone, estradiol and estriol, respectively

Regulated entity: androst-4-ene-3,17-dione
Identifier: CHEBI:16422